A KEGG ortholog group

Pathways
  Ferroptosis (map04216)

Functional classification
  KEGG Orthology (KO) > Brite Hierarchies > Protein families: signaling and cellular processes > Transporters
  Transporters > Solute carrier family (SLC) > SLC7: Cationic amino acid transporter/glycoprotein-associated

The ortholog described above: solute carrier family 7 (L-type amino acid transporter), member 11
KEGG ortholog K13869
Symbol: SLC7A11

Genes in model organisms
  Homo sapiens (human): SLC7A11
  Mus musculus (house mouse): Slc7a11
  Rattus norvegicus (rat): Slc7a11
  Danio rerio (zebrafish): slc7a11, si:ch73-352p4.8

Cross-references
  GO: 0015327
  TC: 2.A.3.8.5 2.A.3.8.18

References
  Bridges CC et al. Structure, function, and regulation of human cystine/glutamate transporter in retinal pigment epithelial cells. Invest Ophthalmol Vis Sci 42:47-54 (2001)
